Organisms with evidence: Escherichia coli str. K-12 substr. MG1655, Helicobacter pylori 26695
Source: MetaCyc

Reaction steps:
1. a menaquinone + 5 H+ + NADH => 4 H+ [out] + a menaquinol + NAD+ (EC 1.6.5.-)
   enzyme: NADH:menaquinone oxidoreductase (H+-transporting) [Escherichia coli], encoded by nuoA (b2288) + nuoH (b2282) + nuoJ (b2280) + nuoK (b2279) + nuoL (b2278) + nuoM (b2277) + nuoN (b2276) + nuoI (b2281) + nuoG (b2283) + nuoF (b2284) + nuoE (b2285) + nuoC (b2286) + nuoB (b2287); located in inner membrane (sensu Gram-negative Bacteria)
2. a menaquinol [out] + fumarate <=> a menaquinone [out] + succinate (EC 1.3.5.1)
   enzyme: fumarate reductase [Escherichia coli], encoded by frdA (b4154) + frdB (b4153) + frdC (b4152) + frdD (b4151); cofactors: a [2Fe-2S] iron-sulfur cluster, a [3Fe-4S] iron-sulfur cluster, a [4Fe-4S] iron-sulfur cluster, FAD; inhibited by malonate (competitive), pentachlorophenol (competitive), a ubiquinol analogue (competitive), a 2-alkyl-dinitrophenol derivative (competitive), oxaloacetate, 2-n-heptyl-4-hydroxyquinoline-N-oxide (noncompetitive), a 2-alkyl-dinitrophenol derivative (noncompetitive); located in inner membrane (sensu Gram-negative Bacteria), cytosol
   enzyme: fumarate reductase [Helicobacter pylori], encoded by frdC (HP_0193) + frdA (HP_0192) + frdB (HP_0191)

Genes (17): nuoA, nuoH, nuoJ, nuoK, nuoL, nuoM, nuoN, nuoI, nuoG, nuoF, nuoE, nuoC, nuoB, frdA, frdB, frdC, frdD

The pathway described above is: NADH to fumarate electron transfer

Identifier: PWY0-1336
Pathway class: Anaerobic Respiration; Electron Transfer Chains
Expected taxonomic range: Bacteria
Key reactions: fumarate reductase; NADH:menaquinone oxidoreductase (H+-transporting)
